Voltage-gated rapid delayed rectifying potassium channel (IKr)

Organism: Homo sapiens

Subunits
Potassium voltage-gated channel subfamily E member 2 (KCNE2, UniProt Q9Y6J6). Ancillary protein that assembles as a beta subunit with a voltage-gated potassium channel complex of pore-forming alpha subunits. Modulates the gating kinetics and enhances stability of the channel complex. Associated with KCNH2/HERG is proposed to form the rapidly activating component of the delayed rectifying potassium current in heart (IKr). May associate with KCNQ2 and/or KCNQ3 and modulate the native M-type current. May associate with KCNQ1/KVLTQ1 and elicit a voltage-independent current. May associate with HCN1 and HCN2 and increase potassium current
Potassium voltage-gated channel subfamily H member 2 (KCNH2, UniProt Q12809). Pore-forming (alpha) subunit of voltage-gated inwardly rectifying potassium channel. Channel properties are modulated by cAMP and subunit assembly. Mediates the rapidly activating component of the delayed rectifying potassium current in heart (IKr). Isoform 3 has no channel activity by itself, but modulates channel characteristics when associated with isoform 1
Putative Dol-P-Glc:Glc(2)Man(9)GlcNAc(2)-PP-Dol alpha-1,2-glucosyltransferase (ALG10B, UniProt Q5I7T1), EC 2.4.1.256. Putative alpha-1,2-glucosyltransferase, which adds the third glucose residue to the lipid-linked oligosaccharide precursor for N-linked glycosylation. Transfers glucose from dolichyl phosphate glucose (Dol-P-Glc) onto the lipid-linked oligosaccharide Glc(2)Man(9)GlcNAc(2)-PP-Dol. When coupled to KCNH2 may reduce KCNH2 sensitivity to classic proarrhythmic drug blockade, possibly by mediating glycosylation of KCNH2.

Transport
Potassium: Cardiomyocyte, Cytosol => Extracellular Space; transporter in Cardiomyocyte, Cell Membrane
Potassium: Cytoplasm => Extracellular Space (Active); transporter in Membrane

Regulation
Amiodarone inhibits (-) Voltage-gated rapid delayed rectifying potassium channel (IKr)